Organism: Rattus norvegicus
Source: PhosphoSitePlus regulatory sites

Modified sites with a known effect (1):
- S183 phosphorylation: MKKKDEGsYDLGKKP | domain Syndecan | function: protein conformation | process: cell adhesion, induced; cell motility, inhibited | note: decreased Rho A activation | PMID 16310216; 22504297

Protein: Sdc4 (syndecan 4)
Protein type: Cell adhesion; Membrane protein, integral; Motility/polarity/chemotaxis
UniProt: P34901
